phenobarbital
Type: chemical
Organism: Homo sapiens
Identifier: CHEBI:8069

Targets:
phenobarbital (chemical) up-regulates the activity of NR1I2 by chemical activation. PMID 9727070